MNXR196694: linoleate 9R-lipoxygenase

Reaction: (9R)-hydroperoxy-(10E,12Z)-octadecadienoate = (9Z,12Z)-octadecadienoate + O2
Mass and charge balanced.
Compounds:
- (9R)-hydroperoxy-(10E,12Z)-octadecadienoate (MNXM1105886; chebi:63323), C18H31O4, charge -1, SMILES CCCCC/C=C\C=C\[C@@H](CCCCCCCC(=O)[O-])OO
- (9Z,12Z)-octadecadienoate (MNXM1108069; chebi:30245), C18H31O2, charge -1, SMILES CCCCC/C=C\C/C=C\CCCCCCCC(=O)[O-]
- O2 (MNXM735438; chebi:15379), O2, charge 0, SMILES O=O
EC numbers: 1.13.11; 1.13.11.-; 1.13.11.61 (linolenate 9R-lipoxygenase)

The same reaction in each source database:
- MetaCyc RXN-23026: linoleate + dioxygen => (9R)-HPODE
- Rhea 31691: (9Z,12Z)-octadecadienoate + O2 = (9R)-hydroperoxy-(10E,12Z)-octadecadienoate
- ModelSEED rxn23160 (linoleate 9R-lipoxygenase; RXN-12760.c): O2 + Linoleate = (9R,10E,12Z)-9-hydroperoxy-10,12-octadecadienoate
